RHEA:82715: 3-desmethyl okaramine B + S-adenosyl-L-methionine = okaramine B + S-adenosyl-L-homocysteine + H(+)

Left side:
- 3-desmethyl okaramine B: CHEBI:232467; formula C32H32N4O5, charge 0; SMILES C[C@@H]1C(C)(C)N2c3ccccc3[C@]3(O)[C@H](O)[C@]4(O)C(=O)N5/C=C\C(C)(C)c6[nH]c7ccccc7c6/C=C\5C(=O)N4[C@]123
- S-adenosyl-L-methionine [S-adenosyl-L-methionine zwitterion]: CHEBI:59789; formula C15H23N6O5S, charge 1; SMILES C[S+](CC[C@H]([NH3+])C(=O)[O-])C[C@H]1O[C@@H](n2cnc3c(N)ncnc32)[C@H](O)[C@@H]1O
Right side:
- okaramine B: CHEBI:197976; formula C33H34N4O5, charge 0; SMILES CO[C@@H]1[C@]2(O)C(=O)N3/C=C\C(C)(C)c4[nH]c5ccccc5c4/C=C\3C(=O)N2[C@]23[C@H](C)C(C)(C)N2c2ccccc2[C@]13O
- S-adenosyl-L-homocysteine [S-adenosyl-L-homocysteine zwitterion]: CHEBI:57856; formula C14H20N6O5S, charge 0; SMILES Nc1ncnc2c1ncn2[C@@H]1O[C@H](CSCC[C@H]([NH3+])C(=O)[O-])[C@@H](O)[C@H]1O
- H(+) [hydron]: CHEBI:15378; formula H, charge 1; SMILES [H+]
Reaction SMILES (left to right): C[C@@H]1C(C)(C)N2C3=C(C=CC=C3)[C@]3(O)[C@H](O)[C@]4(O)C(=O)N5/C=C\C(C)(C)C6=C(/C=C\5C(=O)N4[C@]123)C1=C(C=CC=C1)N6.C[S+](CC[C@H]([NH3+])C(=O)[O-])C[C@H]1O[C@@H](N2C=NC3=C2N=CN=C3N)[C@H](O)[C@@H]1O>>CO[C@@H]1[C@]2(O)C(=O)N3/C=C\C(C)(C)C4=C(/C=C\3C(=O)N2[C@]23[C@H](C)C(C)(C)N2C2=C(C=CC=C2)[C@]13O)C1=C(C=CC=C1)N4.NC1=NC=NC2=C1N=CN2[C@@H]1O[C@H](CSCC[C@H]([NH3+])C(=O)[O-])[C@@H](O)[C@H]1O.[H+]
Status: approved, chemically balanced.

Enzymes curated in Swiss-Prot (1 proteins, 1 organisms):
- Penicillium ochrochloron: okaF, O-methyltransferase okaF (A0A2Z5UFJ1; physiological direction left-to-right; experimental; PMID:28631282)

Literature: PMID:28631282
